EC 3.1.1.39: actinomycin lactonase (BRENDA)
Reaction: actinomycin + H2O = actinomycinic monolactone
Class: Hydrolases > Acting on ester bonds > Carboxylic-ester hydrolases
Synonyms: lactonase, actinomycin

Perlman, D. Actinomycin lactonase (1975), Methods Enzymol., 43, 763-767.
Organisms: Actinoplanes missouriensis
Substrates and products: actinomycin + H2O -> actinomycinic monolactone
KM: 0.0114 mM for actinomycin
Specific activity: 0.5 mg product formed per 60 min per mg of protein
pH optimum: 7.8
Temperature optimum: 38 °C

Hou, C.T.; Perlman, D. Microbial transformations of peptide antibiotics. V. Purification and properties of the actinomycin lactonase from Actinoplanes missouriensis (1970), J. Biol. Chem., 245, 1289-1295.
Organisms: Actinoplanes missouriensis
Natural substrates and products: actinomycin + H2O -> ? (degradation)
Substrates and products: actinomycin + H2O -> actinomycinic monolactone (not: other peptide lactone antibiotics, staphylomycin S, vernamycin B alpha, echinomycin, etamycin, stendomycin)
Inhibitors (-): Cr3+; Hg2+; Na+; Ni2+; Zn2+
KM: 0.0114 mM for actinomycin
Molecular weight: 59000 Da (sedimentation equilibrium centrifugation)
pH optimum: 7.8
pH range: 5-9
Temperature optimum: energy of activation: 15.9 kcal; 38-45 °C
Temperature range: 10-55 °C
Storage: 4°C, 0.05 M potassium phosphate buffer, pH 7.0, 1 week stable

Mehta, R.J.; Fare, L.R.; Newman, D.J.; Nash, C.H. Actinomycin D inactivating enzymes from Actinoplanes missouriensis and several other members of the Actinoplanaceae family (1978), Eur. J. Appl. Microbiol. Biotechnol., 5, 165-170.
Organisms: Actinoplanes missouriensis, Dactylosporangium aurantiacum, Dactylosporangium thailandense, Kutzneria albida, Kutzneria viridogrisea, Planobispora longispora, Planobispora rosea, Spirillospora albida, Spirillospora sp., Streptomyces purpureus, Streptosporangium brasiliense, Streptosporangium roseum, Streptosporangium violaceochromogenes
Substrates and products: actinomycin + H2O -> actinomycinic monolactone [Actinoplanes missouriensis, Streptosporangium roseum, Kutzneria viridogrisea, Streptosporangium violaceochromogenes, Streptosporangium brasiliense, Kutzneria albida, Spirillospora sp., Spirillospora albida, Streptomyces purpureus, Planobispora longispora, Dactylosporangium aurantiacum, Planobispora rosea, Dactylosporangium thailandense]
Localisation: intracellular [Actinoplanes missouriensis]